A mathematical model

Component cell_geometry
  values: V_myo = 25840 um3, V_SR = 2098 um3, A_cap = 15340 um2
Component membrane
  values: R = 8314.5 mJ per mole K, T = 295 kelvin, F = 96487 C per mole
  FVRT = F * Vm / (R * T)
  FVRT_Ca = 2 * FVRT
  V = {0 if time >= 0 and time <= 200; otherwise -80}
Component CaRU
  values: g_D = 0.065 um3 per ms, J_R = 0.02 um3 per ms, J_L = 0.000913 um3 per ms, N = 60000
Component CaRU_Transitions
  values: V_L = -2 mV, del_VL = 7 mV, phi_L = 2.35, t_L = 1 ms, tau_L = 650 ms, tau_R = 2.43 ms, phi_R = 0.05, theta_R = 0.012, K_RyR = 41 micromolar, K_L = 0.22 micromolar, a = 0.0625, b = 14, c = 0.01, d = 100
  expVL = exp((Vm - V_L) / del_VL)
  t_R = 1.17 * t_L
  alpha_p = expVL / (t_L * (expVL + 1))
  alpha_m = phi_L / t_L
  beta_poc = C_oc^2 / (t_R * (C_oc^2 + K_RyR^2))
  beta_pcc = Ca_i^2 / (t_R * (Ca_i^2 + K_RyR^2))
  beta_m = phi_R / t_R
  epsilon_pco = C_co * (expVL + a) / (tau_L * K_L * (expVL + 1))
  epsilon_pcc = Ca_i * (expVL + a) / (tau_L * K_L * (expVL + 1))
  epsilon_m = b * (expVL + a) / (tau_L * (b * expVL + a))
  mu_poc = (C_oc^2 + c * K_RyR^2) / (tau_R * (C_oc^2 + K_RyR^2))
  mu_pcc = (Ca_i^2 + c * K_RyR^2) / (tau_R * (Ca_i^2 + K_RyR^2))
  mu_moc = theta_R * d * (C_oc^2 + c * K_RyR^2) / (tau_R * (d * C_oc^2 + c * K_RyR^2))
  mu_mcc = theta_R * d * (Ca_i^2 + c * K_RyR^2) / (tau_R * (d * Ca_i^2 + c * K_RyR^2))
Component DS_Calcium_Concentrations
  C_cc = Ca_i
  C_co = (Ca_i + J_R / g_D * Ca_SR) / (1 + J_R / g_D)
  C_oc = {(Ca_i + J_L / g_D * Ca_o * FVRT_Ca * exp(-FVRT_Ca) / (1 - exp(-FVRT_Ca))) / (1 + J_L / g_D * FVRT_Ca / (1 - exp(-FVRT_Ca))) if abs(FVRT_Ca) > 1e-09; otherwise (Ca_i + J_L / g_D * Ca_o) / (1 + J_L / g_D)}
  C_oo = {(Ca_i + J_R / g_D * Ca_SR + J_L / g_D * Ca_o * FVRT_Ca * exp(-FVRT_Ca) / (1 - exp(-FVRT_Ca))) / (1 + J_R / g_D + J_L / g_D * FVRT_Ca / (1 - exp(-FVRT_Ca))) if abs(FVRT_Ca) > 1e-09; otherwise (Ca_i + J_R / g_D * Ca_SR + J_L / g_D * Ca_o) / (1 + J_R / g_D + J_L / g_D)}
Component LCC_and_RyR_fluxes
  J_Rco = J_R * (Ca_SR - Ca_i) / (1 + J_R / g_D)
  J_Roo = {J_R * (Ca_SR - Ca_i + J_L / g_D * FVRT_Ca / (1 - exp(-FVRT_Ca)) * (Ca_SR - Ca_o * exp(-FVRT_Ca))) / (1 + J_R / g_D + J_L / g_D * FVRT_Ca / (1 - exp(-FVRT_Ca))) if abs(FVRT_Ca) > 1e-05; otherwise J_R * (Ca_SR - Ca_i + J_L / g_D * 1e-05 / (1 - exp(-1e-05)) * (Ca_SR - Ca_o * exp(-1e-05))) / (1 + J_R / g_D + J_L / g_D * 1e-05 / (1 - exp(-1e-05)))}
  J_Loc = {J_L * FVRT_Ca / (1 - exp(-FVRT_Ca)) * (Ca_o * exp(-FVRT_Ca) - Ca_i) / (1 + J_L / g_D * FVRT_Ca / (1 - exp(-FVRT_Ca))) if abs(FVRT_Ca) > 1e-05; otherwise J_L * 1e-05 / (1 - exp(-1e-05)) * (Ca_o * exp(-1e-05) - Ca_i) / (1 + J_L / g_D * 1e-05 / (1 - exp(-1e-05)))}
  J_Loo = {J_L * FVRT_Ca / (1 - exp(-FVRT_Ca)) * (Ca_o * exp(-FVRT_Ca) - Ca_i + J_R / g_D * (Ca_o * exp(-FVRT_Ca) - Ca_SR)) / (1 + J_R / g_D + J_L / g_D * FVRT_Ca / (1 - exp(FVRT_Ca))) if abs(FVRT_Ca) > 1e-05; otherwise J_L * 1e-05 / (1 - exp(-1e-05)) * (Ca_o * exp(-1e-05) - Ca_i + J_R / g_D * (Ca_o * exp(-1e-05) - Ca_SR)) / (1 + J_R / g_D + J_L / g_D * 1e-05 / (1 - exp(-1e-05)))}
Component CaRU_states
  denom = (alpha_p + alpha_m) * ((alpha_m + beta_m + beta_poc) * (beta_m + beta_pcc) + alpha_p * (beta_m + beta_poc))
  y_oc = alpha_p * beta_m * (alpha_p + alpha_m + beta_m + beta_pcc) / denom
  y_co = alpha_m * (beta_pcc * (alpha_m + beta_m + beta_poc) + beta_poc * alpha_p) / denom
  y_oo = alpha_p * (beta_poc * (alpha_p + beta_m + beta_pcc) + beta_pcc * alpha_m) / denom
  y_cc = alpha_m * beta_m * (alpha_m + alpha_p + beta_m + beta_poc) / denom
  y_ci = alpha_m / (alpha_p + alpha_m)
  y_oi = alpha_p / (alpha_p + alpha_m)
  y_ic = beta_m / (beta_pcc + beta_m)
  y_io = beta_pcc / (beta_pcc + beta_m)
  y_ii = 1 - y_oc - y_co - y_oo - y_cc - y_ci - y_ic - y_oi - y_io
Component CaRU_reduced_states
  values: z_1 = 0.988889, z_2 = 0.00869052, z_3 = 0.00239944
  r_1 = y_oc * mu_poc + y_cc * mu_pcc
  r_2 = (alpha_p * mu_moc + alpha_m * mu_mcc) / (alpha_p + alpha_m)
  r_3 = beta_m * mu_pcc / (beta_m + beta_pcc)
  r_4 = mu_mcc
  r_5 = y_co * epsilon_pco + y_cc * epsilon_pcc
  r_6 = epsilon_m
  r_7 = alpha_m * epsilon_pcc / (alpha_p + alpha_m)
  r_8 = epsilon_m
  z_4 = 1 - z_1 - z_2 - z_3
  d(z_1)/dtime = (-1) * (r_1 + r_5) * z_1 + r_2 * z_2 + r_6 * z_3
  d(z_2)/dtime = r_1 * z_1 - (r_2 + r_7) * z_2 + r_8 * z_4
  d(z_3)/dtime = r_5 * z_1 - (r_6 + r_3) * z_3 + r_4 * z_4
Component RyR_current
  J_R1 = y_oo * J_Roo + J_Rco * y_co
  J_R3 = J_Rco * beta_pcc / (beta_m + beta_pcc)
  I_RyR = (z_1 * J_R1 + z_3 * J_R3) * N / V_myo
Component LCC_current
  J_L1 = J_Loo * y_oo + J_Loc * y_oc
  J_L2 = J_Loc * alpha_p / (alpha_p + alpha_m)
  I_LCC = (z_1 * J_L1 + z_2 * J_L2) * N / V_myo
Component Na_Ca_Exchanger
  values: K_mNa = 87.5 micromolar, K_mCa = 1380 micromolar, eta = 0.35, k_sat = 0.1, g_NCX = 38.5 micromolar per ms
  I_NaCa = g_NCX * (exp(eta * FVRT) * Na_i^3 * Ca_o - exp((eta - 1) * FVRT) * Na_o^3 * Ca_i) / ((Na_o^3 + K_mNa^3) * (Ca_o + K_mCa) * (1 + k_sat * exp((eta - 1) * FVRT)))
Component SERCA
  values: g_SERCA = 0.45 micromolar per ms, K_SERCA = 0.5 micromolar
  I_SERCA = g_SERCA * Ca_i^2 / (K_SERCA^2 + Ca_i^2)
Component Sarcolemmal_Ca_pump
  values: g_pCa = 0.0035 micromolar per ms, K_mpCa = 0.5 micromolar
  I_pCa = g_pCa * Ca_i / (K_mpCa + Ca_i)
Component Background_Ca_current
  values: g_CaB = 2.42e-05 micromolar per mV ms
  E_Ca = R * T / (2 * F) * ln(Ca_o / Ca_i)
  I_CaB = g_CaB * (E_Ca - Vm)
Component SR_Ca_leak_current
  values: g_SRl = 1.8951e-05 per ms
  I_SR = g_SRl * (Ca_SR - Ca_i)
Component troponin_Ca_buffer
  values: k_m_TRPN = 0.04 per ms, k_p_TRPN = 0.04 per micromolar ms, B_TRPN = 70 micromolar
  I_TRPN = k_m_TRPN * (B_TRPN - TRPN) - k_p_TRPN * TRPN * Ca_i
Component calmodulin_Ca_buffer
  values: k_CMDN = 2.382 micromolar, B_CMDN = 50 micromolar
  beta_CMDN = (1 + k_CMDN * B_CMDN / (k_CMDN + Ca_i)^2)^(-1)
Component intracellular_ion_concentrations
  values: Na_i = 10 micromolar, Ca_i = 0.1 micromolar, Ca_SR = 700 micromolar, TRPN = 63.5954 micromolar
  dTropTot2 = dTropTot * 1
  d(TRPN)/dtime = I_TRPN
  d(Ca_i)/dtime = beta_CMDN * (I_LCC + I_RyR - I_SERCA + I_SR + I_NaCa - I_pCa + I_CaB + -dTropTot)
  d(Ca_SR)/dtime = V_myo / V_SR * (-I_RyR + I_SERCA - I_SR)
  CaSR_plot = Ca_SR * V_SR / V_myo
Component extracellular_ion_concentrations
  values: Na_o = 140 micromolar, Ca_o = 1000 micromolar

This is Model Status (CellML model, repository megan-guidry/Manuscript_2017).

Publication: PMID 15465866

This model is known to run in OpenCell and COR to reproduce the output shown in the publication.
ABSTRACT: Calcium (Ca2+)-induced Ca2+ release (CICR) in cardiac myocytes exhibits high gain and is graded. These properties result from local control of Ca2+ release. Existing local control models of Ca2+ release in which interactions between L-Type Ca2+ channels (LCCs) and ryanodine-sensitive Ca2+ release channels (RyRs) are simulated stochastically are able to reconstruct these properties, but only at high computational cost. Here we present a general analytical approach for deriving simplified models of local control of CICR, consisting of low-dimensional systems of coupled ordinary differential equations, from these more complex local control models in which LCC-RyR interactions are simulated stochastically. The resulting model, referred to as the coupled LCC-RyR gating model, successfully reproduces a range of experimental data, including L-Type Ca2+ current in response to voltage-clamp stimuli, inactivation of LCC current with and without Ca2+ release from the sarcoplasmic reticulum, voltage-dependence of excitation-contraction coupling gain, graded release, and the force-frequency relationship. The model does so with low computational cost.
The original publication reference is cited below:
A Simplified Local Control Model of Calcium-Induced Calcium Release in Cardiac Ventricular Myocytes, R. Hinch, J.R. Greenstein, A.J. Tanskanen, L. Xu, R.L. Winslow, 2004 Biophysical Journal, 87, 3723-3736, PubMed ID: 15465866